btbd9 (ZFIN:ZDB-GENE-040704-39)
GO-CAM causal activity model. Organism: Danio rerio.

Annotated activities:
- btbd9 acts causally upstream of or within brain development [mutant phenotype: PMID 25533962]